Organism: Homo sapiens

Regulation collected from pathway and interaction resources:
FOXP3 (Forkhead box protein P3) regulates transcription of [this gene product] [HTRIdb; PMID 20554955]

Intercellular roles and location: cell surface, extracellular, intracellular, ion channel, peripheral, plasma membrane, receptor, transmembrane, transporter

Target: AQP10
Identifier: Q96PS8
Protein name: Aquaporin-10